MNXR129950: reaction in the MetaNetX namespace

Reaction: SSKQ-N-(2,4-dinitrophenyl)ethylenediamine (MNXM162280) + 2-Aminobenzoyl-LLR (MNXM164113) = 2-Aminobenzoyl-LLRSSKQ-N-(2,4-dinitrophenyl)ethylenediamine (MNXM165811) + H2O (WATER)
Not balanced or not checked.
Compounds:
- SSKQ-N-(2,4-dinitrophenyl)ethylenediamine (MNXM162280; sabiorkM:25604)
- 2-Aminobenzoyl-LLR (MNXM164113; sabiorkM:25744)
- 2-Aminobenzoyl-LLRSSKQ-N-(2,4-dinitrophenyl)ethylenediamine (MNXM165811; sabiorkM:25576)
- H2O (WATER; mnx:WATER), H2O, charge 0, SMILES [H]O[H]
EC numbers: 3.4.21

The same reaction in each source database:
- SABIO-RK 10688: H2O + 2-Aminobenzoyl-LLRSSKQ-N-(2,4-dinitrophenyl)ethylenediamine = SSKQ-N-(2,4-dinitrophenyl)ethylenediamine + 2-Aminobenzoyl-LLR
